CR2
Type: protein
Organism: Homo sapiens
Identifier: P20023
Protein name: Complement receptor type 2

Curated causal relations that act on it:
1. BLLF1 (Envelope glycoprotein GP350, Human herpesvirus 4 strain B95-8) up-regulates the activity of CR2 by binding.
  Evidence (PMID 18786993; Homo sapiens, B-lymphocyte): The binding of the Epstein-Barr virus glycoprotein gp350 by complement receptor type 2 (CR2) is critical for viral attachment to B lymphocytes.
2. TCF3 (Transcription factor E2-alpha) represses the expression of CR2 by transcriptional regulation (indirect).
  Evidence (PMID 11739509; Homo sapiens): We have previously described the presence of an intronic element that is required for both cell- and stage-specific expression of CR2. In this study, we report the identification of a cell type-specific repressor element within the proximal promoter. By supershift analysis this element binds members of the basic helix-loop-helix family of proteins, in particular E2A gene products. Mutational analysis demonstrates that binding of E2A proteins is critical for functioning of this repressor. Thus, E2A activity is key not only for early B cell development, but also for controlling CR2 expression, a gene expressed only during later stages of ontogeny.